Dextran sulfate
KEGG compound C13723

## Properties
* Formula: (C12H20O29S6)n

## Cross-references
* PubChem: 586312
* ChEBI: 34674
